High-throughput cluster 249
Organism: Saccharomyces cerevisiae S288C
Source: YHTP2008, clusters from affinity purification and mass spectrometry

Subunits:
- DIG1
- STE12

Related known complex: Dig1p-Ste12p-Dig2p complex